Xanthosine degradation: steps and enzymes across species

Class: Purine metabolism. Curated in 1 organisms.

Members:
- Purine nucleoside phosphorylase 2 (EC 2.4.2.1), 1 protein: a purine D-ribonucleoside + phosphate = a purine nucleobase + alpha-D-ribose 1-phosphate
